Reaction: homogentisate (MNXM345) [side 1] = homogentisate (MNXM345) [side 2]
Mass and charge balanced. Transport between compartments.
Compounds:
- homogentisate (MNXM345; chebi:16169), C8H7O4, charge -1, SMILES O=C([O-])CC1=CC(O)=CC=C1O

The same reaction in each source database:
- BiGG: Homogentisate C8H7O4 [model boundary] = Homogentisate C8H7O4 [extracellular]
- BiGG: Homogentisate C8H7O4 [extracellular] = Homogentisate C8H7O4 [cytosol]
- BiGG: Homogentisate C8H7O4 [periplasm] = Homogentisate C8H7O4 [extracellular]
- BiGG: Homogentisate C8H7O4 [chloroplast] = Homogentisate C8H7O4 [cytosol]
- ModelSEED: Homogentisate [inside] = Homogentisate [outside]
- VMH: homogentisate [cytosol] => homogentisate [extracellular]

Names: Exchange of Homogentisate; Transport of Homogentisate; Homogentisate transport via diffusion extracellular to periplasm; Homogentisate transport; TR_met883_c_p

Source identifiers: BiGG EX_hgentis_e, BiGG HGENTISt, BiGG HGENTIStex, BiGG HGENTISth, ModelSEED rxn31930, VMH HGENTISt
MetaNetX MNXR100627
